Reaction: L-alanine [side 1] + Na(+) [side 1] + L-isoleucine [side 2] = L-alanine [side 2] + Na(+) [side 2] + L-isoleucine [side 1]
Mass and charge balanced. Transport between compartments.
Compounds:
- L-alanine (MNXM1105732; chebi:57972), C3H7NO2, charge 0, SMILES C[C@H]([NH3+])C(=O)[O-]
- Na(+) (MNXM27; chebi:29101), Na, charge 1, SMILES [Na+]
- L-isoleucine (MNXM728337; chebi:58045), C6H13NO2, charge 0, SMILES CC[C@H](C)[C@H]([NH3+])C(=O)[O-]

The same reaction in each source database:
- BiGG: L-Alanine [cytosol] + Sodium [cytosol] + L-Isoleucine [extracellular] = L-Isoleucine [cytosol] + L-Alanine [extracellular] + Sodium [extracellular]
- VMH: Sodium [extracellular] + L-alanine [extracellular] + L-isoleucine [cytosol] => Sodium [cytosol] + L-alanine [cytosol] + L-isoleucine [extracellular]

Names: Y+LAT2 Utilized transport

Source identifiers: BiGG r1701, VMH r1701
MetaNetX MNXR105638
